Left side:
- (2E)-butenoyl-CoA [crotonoyl-CoA(4−)]: CHEBI:57332; formula C25H36N7O17P3S, charge -4; SMILES C/C=C/C(=O)SCCNC(=O)CCNC(=O)[C@H](O)C(C)(C)COP(=O)([O-])OP(=O)([O-])OC[C@H]1O[C@@H](n2cnc3c(N)ncnc32)[C@H](O)[C@@H]1OP(=O)([O-])[O-]
- L-lysyl-[protein]: GENERIC:9752; reactive part L-lysine residue (CHEBI:29969)
Right side:
- N(6)-(2E)-butenoyl-L-lysyl-[protein]: GENERIC:13707; reactive part N(6)-(E)-but-2-enoyl-L-lysine residue (CHEBI:137954)
- CoA [coenzyme A(4−)]: CHEBI:57287; formula C21H32N7O16P3S, charge -4; SMILES CC(C)(COP(=O)([O-])OP(=O)([O-])OC[C@H]1O[C@@H](n2cnc3c(N)ncnc32)[C@H](O)[C@@H]1OP(=O)([O-])[O-])[C@@H](O)C(=O)NCCC(=O)NCCS
- H(+) [hydron]: CHEBI:15378; formula H, charge 1; SMILES [H+]
Reaction SMILES (left to right): C/C=C/C(=O)SCCNC(=O)CCNC(=O)[C@H](O)C(C)(C)COP(=O)([O-])OP(=O)([O-])OC[C@H]1O[C@@H](N2C=NC3=C2N=CN=C3N)[C@H](O)[C@@H]1OP(=O)([O-])[O-].*N[C@@H](CCCC[NH3+])C(*)=O>>*N[C@@H](CCCCNC(=O)/C=C/C)C(*)=O.CC(C)(COP(=O)([O-])OP(=O)([O-])OC[C@H]1O[C@@H](N2C=NC3=C2N=CN=C3N)[C@H](O)[C@@H]1OP(=O)([O-])[O-])[C@@H](O)C(=O)NCCC(=O)NCCS.[H+]
Status: approved, chemically balanced.

Enzymes curated in Swiss-Prot (30 proteins, 20 organisms):
- Homo sapiens (Human): EP300, Histone acetyltransferase p300 (Q09472; experimental; PMID:25818647); KAT2A, Histone acetyltransferase KAT2A (Q92830; physiological direction left-to-right; experimental; PMID:39561764); KAT5, Histone acetyltransferase KAT5 (Q92993; physiological direction left-to-right; experimental; PMID:34608293)
- Saccharomyces cerevisiae (strain ATCC 204508 / S288c) (Baker's yeast): GCN5, Histone acetyltransferase GCN5 (Q03330; physiological direction left-to-right; experimental; PMID:31699900); ESA1, Histone acetyltransferase ESA1 (Q08649; physiological direction left-to-right; experimental; PMID:31699900)
- Aspergillus fumigatus (strain ATCC MYA-4609 / CBS 101355 / FGSC A1100 / Af293) (Neosartorya fumigata): esa1, Histone acetyltransferase esa1 (Q4WHG1; physiological direction left-to-right; by similarity)
- Aspergillus nidulans (strain FGSC A4 / ATCC 38163 / CBS 112.46 / NRRL 194 / M139) (Emericella nidulans): esa1, Histone acetyltransferase esa1 (C8VBH4; physiological direction left-to-right; by similarity)
- Aspergillus oryzae (strain ATCC 42149 / RIB 40) (Yellow koji mold): esa1, Histone acetyltransferase ESA1 (Q2UMQ5; physiological direction left-to-right; by similarity)
- Candida albicans (strain SC5314 / ATCC MYA-2876) (Yeast): ESA1, Histone acetyltransferase ESA1 (Q5A7Q2; physiological direction left-to-right; by similarity)
- Candida glabrata (strain ATCC 2001 / BCRC 20586 / JCM 3761 / NBRC 0622 / NRRL Y-65 / CBS 138) (Yeast) (Nakaseomyces glabratus): ESA1, Histone acetyltransferase ESA1 (Q6FPH9; physiological direction left-to-right; by similarity); GCN5, Histone acetyltransferase GCN5 (Q6FTW5; by similarity)
- Cryptococcus deneoformans (strain B-3501A) (Cryptococcus neoformans var. neoformans serotype D): ESA1, Histone acetyltransferase ESA1 (P0CP03; physiological direction left-to-right; by similarity)
- Cryptococcus deneoformans (strain JEC21 / ATCC MYA-565) (Cryptococcus neoformans var. neoformans serotype D): ESA1, Histone acetyltransferase ESA1 (P0CP02; physiological direction left-to-right; by similarity)
- Debaryomyces hansenii (strain ATCC 36239 / CBS 767 / BCRC 21394 / JCM 1990 / NBRC 0083 / IGC 2968) (Yeast) (Torulaspora hansenii): GCN5, Histone acetyltransferase GCN5 (Q6BGW1; by similarity); ESA1, Histone acetyltransferase ESA1 (Q6BU95; physiological direction left-to-right; by similarity)
- Eremothecium gossypii (strain ATCC 10895 / CBS 109.51 / FGSC 9923 / NRRL Y-1056) (Yeast) (Ashbya gossypii): GCN5, Histone acetyltransferase GCN5 (Q756G9; by similarity); ESA1, Histone acetyltransferase ESA1 (Q75BY2; physiological direction left-to-right; by similarity)
- Gibberella zeae (strain ATCC MYA-4620 / CBS 123657 / FGSC 9075 / NRRL 31084 / PH-1) (Wheat head blight fungus) (Fusarium graminearum): ESA1, Histone acetyltransferase ESA1 (Q4IEV4; physiological direction left-to-right; by similarity)
- Kluyveromyces lactis (strain ATCC 8585 / CBS 2359 / DSM 70799 / NBRC 1267 / NRRL Y-1140 / WM37) (Yeast) (Candida sphaerica): ESA1, Histone acetyltransferase ESA1 (Q6CKE9; physiological direction left-to-right; by similarity); GCN5, Histone acetyltransferase GCN5 (Q6CXW4; by similarity)
- Mus musculus (Mouse): Ep300, Histone acetyltransferase p300 (B2RWS6; by similarity); Kat5, Histone acetyltransferase KAT5 (Q8CHK4; physiological direction left-to-right; by similarity); Kat2a, Histone acetyltransferase KAT2A (Q9JHD2; physiological direction left-to-right; by similarity)
- Mycosarcoma maydis (Corn smut fungus) (Ustilago maydis): ESA1, Histone acetyltransferase ESA1 (Q4P3S3; physiological direction left-to-right; by similarity)
- Neurospora crassa (strain ATCC 24698 / 74-OR23-1A / CBS 708.71 / DSM 1257 / FGSC 987): esa-1, Histone acetyltransferase esa-1 (Q7S9B6; physiological direction left-to-right; by similarity)
- Pongo abelii (Sumatran orangutan) (Pongo pygmaeus abelii): KAT5, Histone acetyltransferase KAT5 (Q5RBG4; physiological direction left-to-right; by similarity)
- Rattus norvegicus (Rat): Kat5, Histone acetyltransferase KAT5 (Q99MK2; physiological direction left-to-right; by similarity)
- Schizosaccharomyces pombe (strain 972 / ATCC 24843) (Fission yeast): mst1, Histone acetyltransferase mst1 (O94446; physiological direction left-to-right; by similarity); gcn5, Histone acetyltransferase gcn5 (Q9UUK2; by similarity)
- Yarrowia lipolytica (strain CLIB 122 / E 150) (Yeast) (Candida lipolytica): ESA1, Histone acetyltransferase ESA1 (Q6C710; physiological direction left-to-right; by similarity)

Literature: PMID:25818647

These participants make up RHEA:53908: (2E)-butenoyl-CoA + L-lysyl-[protein] = N(6)-(2E)-butenoyl-L-lysyl-[protein] + CoA + H(+)
Gene Ontology function: GO:0140064 peptide crotonyltransferase activity
Specific form of: an acyl-CoA + L-lysyl-[protein] = N(6)-acyl-L-lysyl-[protein] + CoA + H(+) (RHEA:53916)
